EC 6.3.4.16: carbamoyl-phosphate synthase (ammonia) (BRENDA) (part 4 of 4)
Reaction: 2 ATP + NH3 + hydrogencarbonate = 2 ADP + phosphate + Carbamoyl phosphate

Stability:
- acetylglutamate ATP accelerates the oxidative inactivation by mixtures of Fe3+, ascorbate, and O2; Rattus norvegicus [Alonso 1992]
- elastase inactivates. Addition of ATP, Mg2+, K+ and N-acetyl-L-glutamate protects entirely; Mesocricetus auratus [Guadalajara 1983]
- elastase inactivates. Addition of ATP, Mg2+, K+ and N-acetyl-L-glutamate protects entirely. Acetylglutamate alone speeds inactivation; Rattus norvegicus [Guadalajara 1983]
- glycerol and DTT stabilize during purification; Rattus norvegicus [Raijman 1976]
- inactivated by the Fe3+-oxygen-ascorbate model system for mixed-function oxidation. The susceptibility is markedly increased by acetylglutamate, when ATP is absent. ATP, and even more a mixture of ATP and bicarbonate protect from inactivation; Rattus norvegicus [Alonso 1987]
- no inactivation by elastase; Frog [Guadalajara 1983]
- stabilty under pressure, progressive inactivation down to 50% of initial activity at 200 MPa, this residual activity is constant at 200 MPa for at least 50 min; Pyrococcus abyssi [Purcarea 1996]
- trypsin, chymotrypsin, and papain also hydrolyze the oxidized enzyme considerybly faster than the native enzyme; Rattus norvegicus [Alonso 1987]

Storage:
- 4°C, 20% v/v glycerol, 0.1 or 2 mM DTT, 48 h, stable; Rattus norvegicus [Raijman 1976]
- 4°C, 6 months, stable; Pyrococcus abyssi [Purcarea 1996]
- 4°C, stable for at least 1 month; Homo sapiens [Rubio 1981]

Crystal structure:
- 1.5 A resolution structure of recombinant enzyme; Pyrococcus furiosus [Ramon-Maiques 2000]
- recombinant enzyme; Pyrococcus furiosus [Uriarte 1999]
- structures of CPS1 in the absence and in the presence of N-acetyl-L-glutamate. N-acetyl-L-glutamate binds at the C-terminal domain of CPS1 and triggers long-range conformational changes affecting the two distant phosphorylation domains. The changes, concerted with the binding of nucleotides, result in a remodeling that stabilizes the catalytically competent conformation and the building of an about 35 A long tunnel that allows migration of the carbamate intermediate to the second phosphorylation site, where carbamoyl phosphate is produced; Homo sapiens [Wang 2017]

Cloning:
- cloning of N-terminally His6-tagged wild-type and mutant CPSIs in Escherichia coli and expression in Spodopetra frugiperda SF9 cells; Rattus norvegicus [Pekkala 2009]
- expressed in Escherichia coli BL21(DE3) cells; Methanobrevibacter smithii [Popa 2012]
- expressed in Escherichia coli DH10Bac cells; Homo sapiens [Diez-Fernandez 2013]
- expression in Escherichia coli; Pyrococcus furiosus [Uriarte 1999]
- expression in Escherichia coli and Schizosaccharomyces pombe; Pyrococcus abyssi [Purcarea 2001]
- expression in Saccharomyces pombe; Lithobates catesbeianus [Saeed-Kothe 2003]
- gene CPS1 is located on chromosome 2q35, genotyping and cloning of wild-type and mutant CPSIs in Cos7 and HeLa cells, which show increased activity with the wild-type gene, overview; Homo sapiens [Klaus 2009]
- gene CPS1, located on chromosome 2, genotyping, overview; Homo sapiens [Moore 2009]
- gene CPSI, DNA and amino acid sequence determination and analysis, expression of the N-terminally His6-FLAG-tagged enzyme and mutant T1406D in Schizosaccharomyces pombe from pESP5, expression of mature protein of 1462 amino acid residues with the first 39 amino acids of the precursor protein replaced by a methionyl residue; Homo sapiens [Ahuja 2008]
- gene CPSI, expression of the N-terminally His6-FLAG-tagged enzyme in Schizosaccharomyces pombe from pESP5; Homo sapiens [Hart 2008]

Purification:
- HisTrap column chromatography; Homo sapiens [Diez-Fernandez 2013]
- Kunitz-type soybean trypsin inhibitor-coupled Sepharose CL-4B column chromatography, Sephacryl S-200 gel filtration, and Superdex 200 FPLC gel filtration; Rattus norvegicus [Kim 2007]
- native enzyme partially by mitochondria preparation and anion exchange chromatography; Rattus norvegicus [Kostiuk 2009]
- Ni2+ affinity column chromatography, and gel filtration; Methanobrevibacter smithii [Popa 2012]
- recombinant enzyme; Pyrococcus furiosus [Uriarte 1999]
- recombinant His6-tagged wild-type and mutant CPSIs from Spodoptera frugiperda SF9 cells by affinity chromatography; Rattus norvegicus [Pekkala 2009]

Application:
- analysis (development of a CPS1-reporter system for the assessment of ammonia metabolism. Labeling of CPS1 gene in cell lines HepG2, and LO2, with fluorescence protein. Cellular detoxification enhancers are selected among a collection of 182 small molecules. In both CPS1 reporter cell lines, the fluorescence intensity is positively correlated with cellular CPS1 mRNA expression, ammonia elimination and secreted urea, and reflects ammonia detoxification in a dose-dependent manner); Homo sapiens [Wang 2017]
- biotechnology (ammonia elimination as functional marker in hepatocyte cultivation and zonation in a bioreactor, and construction of a bioartificial liver, overview); Sus scrofa [Poyck 2008]
- medicine (human hepatocellular carcinoma cells do not express CPS1, whereas cultured human primary hepatocytes express abundant levels. CPS1 is silenced or down-regulated in liver tumor tissues compared with the matched noncancerous tissues. The expression of CPS1 in human hepatocellular carcinoma cells is restored with demethylation agent, 5-azacytidine. Two CpG dinucleotides, located near the transcription start site, and a CpG-rich region in the first intron are hypermethylated in human hepatocellular carcinoma cells); Homo sapiens [Liu 2011]
- medicine (upregulation of CPS1 gene most significantly predicts poor response to neoadjuvant concurrent chemoradiotherapy. CPS1 overexpression is significantly related to advanced posttreatment tumor and nodal status, and inferior tumor regression grade. CPS1 overexpression is significantly associated with shorter disease-specific survival and metastasis-free survival. CPS1 protein expression is more abundant in colon cancer cells than nonneoplastic HCoEpiC); Homo sapiens [Lee 2014]

Names used:
- arginine-specific CPS; Homo sapiens [Ahuja 2008]
- CarB; Methanobrevibacter smithii [Popa 2012]
- carbamate kinase-like carbamoyl phosphate synthetase (this enzyme is a intermediary form between carbamate kinase and carbamoyl phosphate synthetase); Pyrococcus abyssi [Purcarea 2001]
- carbamate kinase-like carbamoyl-phosphate synthetase; Pyrococcus furiosus [Ramon-Maiques 2000, Uriarte 1999]
- carbamoyl phosphate synthase-1; Mus musculus [Crouser 2006]
- carbamoyl phosphate synthetase; Escherichia coli, Rattus norvegicus, Homo sapiens, Methanobrevibacter smithii [Pekkala 2009, Popa 2012]
- carbamoyl phosphate synthetase 1; Homo sapiens, Mus musculus, Rattus norvegicus [Butler 2008, Ogura 2010, Ono 2009, Nakagawa 2009, Kostiuk 2009, Takakusa 2012]
- carbamoyl phosphate synthetase I; Fejervarya cancrivora, Xenopus laevis, Rattus norvegicus, Homo sapiens, Ranoidea caerulea [Wright 2004, Lindley 2007, Pekkala 2009, Haeberle 2011, Lopes-Marques 2012, Ip 2012]
- carbamoyl phosphate synthetase-1; Homo sapiens [Moore 2009]
- carbamoyl-phosphate synthetase; Homo sapiens, Pyrococcus abyssi [Ahuja 2008, Purcarea 1996]
- carbamoyl-phosphate synthetase 1; Homo sapiens, Rattus norvegicus [Summar 2004a, Kim 2007, Diez-Fernandez 2013]
- Carbamoyl-phosphate synthetase I; Homo sapiens [Hart 2008]
- Carbamoylphosphate synthetase; Rattus norvegicus [Schoneveld 2007]
- Carbamoylphosphate synthetase I; Rattus norvegicus [Hoogenkamp 2006]
- carbamoylphosphate synthetase-I; Rattus norvegicus [Hoogenkamp 2007]
- carbamyl phosphate synthetase I; Homo sapiens [Huo 2005, Summar 2004b]
- carbamyl-phosphate synthetase I; Homo sapiens [Canter 2007]
- carbamylphosphate synthetase 1; Homo sapiens [Klaus 2009]
- CK-like CPS; Pyrococcus furiosus [Ramon-Maiques 2000, Uriarte 1999]
- CPS; Rattus norvegicus, Sus scrofa, Homo sapiens, Escherichia coli [Hoogenkamp 2006, Schoneveld 2007, Poyck 2008, Ahuja 2008, Pekkala 2009]
- CPS 1; Rattus norvegicus [Kostiuk 2009]
- CPS I-like (ammonia- and N-acetyl-L-glutamate-dependent); Clarias batrachus, Heteropneustes fossilis [Saha 1999]
- CPS-1; Mus musculus [Crouser 2006]
- CPS-I; Rattus norvegicus [Hoogenkamp 2007]
- CPS1; Homo sapiens, Rattus norvegicus, Mus musculus [Huo 2005, Kim 2007, Hart 2008, Butler 2008, Ono 2009, Nakagawa 2009, Klaus 2009, Moore 2009, Takakusa 2012, Diez-Fernandez 2013, Wang 2017, Nohara 2015, Lee 2014]
- CPSase; Methanobrevibacter smithii [Popa 2012]
- CPSase I; Xenopus laevis [Lindley 2007]
- CPSI; Homo sapiens, Rattus norvegicus, Ranoidea caerulea [Summar 2004b, Canter 2007, Pekkala 2009, Haeberle 2011, Lopes-Marques 2012, Ip 2012]
- mitochondrial carbamoylphosphate synthetase I; Sus scrofa [Poyck 2008]
- MS-s; Methanobrevibacter smithii [Popa 2012]
- Msm_0361 (locus name); Methanobrevibacter smithii [Popa 2012]
- p165; Homo sapiens [Butler 2008]
- urea-specific CPS; Homo sapiens [Hart 2008]

References:
[Guadalajara 1983] Guadalajara, A.M.; Rubio, V.; Grisolia, S. Inactivation of carbamoyl phosphate synthetase (ammonia) by elastase as a probe to investigate binding of the substrates (1983), Biochem. Biophys. Res. Commun., 117, 238-244.
[Raijman 1976] Raijman, L.; Jones, M.E. Purification, composition, and some properties of rat liver carbamyl phosphate synthetase (ammonia) (1976), Arch. Biochem. Biophys., 175, 270-278.
[Alonso 1987] Alonso, E.; Rubio, V. Inactivation of mitochondrial carbamoyl phosphate synthetase induced by ascorbate, oxygen, and Fe3+ in the presence of acetylglutamate: protection by ATP and HCO3- and lack of inactivation of ornithine transcarbamylase (1987), Arch. Biochem. Biophys., 258, 342-350.
[Rubio 1981] Rubio, V.; Ramponi, G.; Grisolia, S. Carbamoyl phosphate synthetase I of human liver. Purification, some properties and immunological cross-reactivity with the rat liver enzyme (1981), Biochim. Biophys. Acta, 659, 150-160.
[Alonso 1992] Alonso, E.; Cervera, J.; Garcia-Espana, A.; Bendala, E.; Rubio, V. Oxidative inactivation of carbamoyl phosphate synthetase (ammonia). Mechanism and sites of oxidation, degradation of the oxidized enzyme, and inactivation by glycerol, EDTA, and thiol protecting agents (1992), J. Biol. Chem., 267, 4524-4532.
[Ramon-Maiques 2000] Ramon-Maiques, S.; Marina, A.; Uriarte, M.; Fita, I.; Rubio, V. The 1.5 A resolution crystal structure of the carbamate kinase-like carbamoyl phosphate synthetase from the hyperthermophilic Archaeon pyrococcus furiosus, bound to ADP, confirms that this thermostable enzyme is a carbamate kinase, and provides insight into substrate binding and stability in carbamate kinases (2000), J. Mol. Biol., 299, 463-476.
[Uriarte 1999] Uriarte, M.; Marina, A.; Ramon-Maiques, S.; Fita, I.; Rubio, V. The carbamoyl-phosphate synthetase of Pyrococcus furiosus is enzymologically and structurally a carbamate kinase (1999), J. Biol. Chem., 274, 16295-16303.
[Purcarea 2001] Purcarea, C.; Herve, G.; Cunin, R.; Evans, D.R. Cloning, expression, and structure analysis of carbamate kinase-like carbamoyl phosphate synthetase from Pyrococcus abyssi (2001), Extremophiles, 5, 229-239.
[Summar 2004a] Summar, M.L.; Gainer, J.V.; Pretorius, M.; Malave, H.; Harris, S.; Hall, L.D.; Weisberg, A.; Vaughan, D.E.; Christman, B.W.; Brown, N.J. Relationship between carbamoyl-phosphate synthetase genotype and systemic vascular function (2004), Hypertension, 43, 186-191.
[Saeed-Kothe 2003] Saeed-Kothe, A.; Powers-Lee, S.G. Gain of glutaminase function in mutants of the ammonia-specific frog carbamoyl phosphate synthetase (2003), J. Biol. Chem., 278, 26722-26726.
[Saha 1999] Saha, N.; Das, L.; Dutta, S. Types of carbamyl phosphate synthetases and subcellular localization of urea cycle and related enzymes in air-breathing walking catfish, Clarias batrachus (1999), J. Exp. Zool., 283, 121-130.
[Huo 2005] Huo, R.; Zhu, H.; Lu, L.; Ying, L.; Xu, M.; Xu, Z.; Li, J.; Zhou, Z.; Sha, J. Molecular cloning, identification and characteristics of a novel isoform of carbamyl phosphate synthetase I in human testis (2005), J. Biochem. Mol. Biol., 38, 28-33.
[Wright 2004] Wright, P.; Anderson, P.; Weng, L.; Frick, N.; Wong, W.P.; Ip, Y.K. The crab-eating frog,Rana cancrivora, up-regulates hepatic carbamoyl phosphate synthetase I activity and tissue osmolyte levels in response to increased salinity (2004), J. Exp. Zool. A, 301, 559-568.
[Summar 2004b] Summar, M.L.; Hall, L.; Christman, B.; Barr, F.; Smith, H.; Kallianpur, A.; Brown, N.; Yadav, M.; Willis, A.; Eeds, A.; Cermak, E.; Summar, S.; Wilson, A.; Arvin, M.; Putnam, A.; Wills, M.; Cunningham, G. Environmentally determined genetic expression: clinical correlates with molecular variants of carbamyl phosphate synthetase I (2004), Mol. Genet. Metab., 81 Suppl 1, S12-19.
[Hoogenkamp 2006] Hoogenkamp, M.; Stallen, J.M.; Lamers, W.H.; Gaemers, I.C. In vivo footprinting of the carbamoylphosphate synthetase I cAMP-response unit indicates important roles for FoxA and PKA in formation of the enhanceosome (2006), Biochimie, 88, 1357-1366.
[Schoneveld 2007] Schoneveld, O.J.; Hoogenkamp, M.; Stallen, J.M.; Gaemers, I.C.; Lamers, W.H. cyclicAMP and glucocorticoid responsiveness of the rat carbamoylphosphate synthetase gene requires the interplay of upstream regulatory units (2007), Biochimie, 89, 574-580.
[Crouser 2006] Crouser, E.D.; Julian, M.W.; Huff, J.E.; Struck, J.; Cook, C.H. Carbamoyl phosphate synthase-1: a marker of mitochondrial damage and depletion in the liver during sepsis (2006), Crit. Care Med., 34, 2439-2446.
[Hoogenkamp 2007] Hoogenkamp, M.; Gaemers, I.C.; Schoneveld, O.J.; Das, A.T.; Grange, T.; Lamers, W.H. Hepatocyte-specific interplay of transcription factors at the far-upstream enhancer of the carbamoylphosphate synthetase gene upon glucocorticoid induction (2007), FEBS J., 274, 37-45.
[Kim 2007] Kim, H.S.; Kim, J.M.; Roh, K.B.; Lee, H.H.; Kim, S.J.; Shin, Y.H.; Lee, B.L. Rat liver 10-formyltetrahydrofolate dehydrogenase, carbamoyl phosphate synthetase 1 and betaine homocysteine S-methytransferase were co-purified on Kunitz-type soybean trypsin inhibitor-coupled sepharose CL-4B (2007), J. Biochem. Mol. Biol., 40, 604-609.
[Lindley 2007] Lindley, T.E.; Laberge, T.; Hall, A.; Hewett-Emmett, D.; Walsh, P.J.; Anderson, P.M. Sequence, expression and evolutionary relationships of carbamoyl phosphate synthetase I in the toad Xenopus laevis (2007), J. Exp. Zool. A, 307A, 163-175.
[Canter 2007] Canter, J.A.; Summar, M.L.; Smith, H.B.; Rice, G.D.; Hall, L.D.; Ritchie, M.D.; Motsinger, A.A.; Christian, K.G.; Drinkwater, D.C.; Scholl, F.G.; Dyer, K.L.; Kavanaugh-McHugh, A.L.; Barr, F.E. Genetic variation in the mitochondrial enzyme carbamyl-phosphate synthetase I predisposes children to increased pulmonary artery pressure following surgical repair of congenital heart defects: a validated genetic association study (2007), Mitochondrion, 7, 204-210.
[Poyck 2008] Poyck, P.P.; Hoekstra, R.; Vermeulen, J.L.; van Wijk, A.C.; Chamuleau, R.A.; Hakvoort, T.B.; van Gulik, T.M.; Lamers, W.H. Expression of glutamine synthetase and carbamoylphosphate synthetase I in a bioartificial liver: markers for the development of zonation in vitro (2008), Cells Tissues Organs, 188, 259-269.
[Hart 2008] Hart, E.J.; Powers-Lee, S.G. Role of Cys1327 and Cys1337 in redox sensitivity and allosteric monitoring in human carbamoyl phosphate synthetase (2008), J. Biol. Chem., 284, 5977-5985.
[Ahuja 2008] Ahuja, V.; Powers-Lee, S.G. Human carbamoyl-phosphate synthetase: insight into N-acetylglutamate interaction and the functional effects of a common single nucleotide polymorphism (2008), J. Inherit. Metab. Dis., 31, 481-491.
[Butler 2008] Butler, S.L.; Dong, H.; Cardona, D.; Jia, M.; Zheng, R.; Zhu, H.; Crawford, J.M.; Liu, C. The antigen for Hep Par 1 antibody is the urea cycle enzyme carbamoyl phosphate synthetase 1 (2008), Lab. Invest., 88, 78-88.
[Ogura 2010] Ogura, M.; Nakamura, Y.; Tanaka, D.; Zhuang, X.; Fujita, Y.; Obara, A.; Hamasaki, A.; Hosokawa, M.; Inagaki, N. Overexpression of SIRT5 confirms its involvement in deacetylation and activation of carbamoyl phosphate synthetase 1 (2010), Biochem. Biophys. Res. Commun., 393, 73-78.
[Pekkala 2009] Pekkala, S.; Martinez, A.I.; Barcelona, B.; Gallego, J.; Bendala, E.; Yefimenko, I.; Rubio, V.; Cervera, J. Structural insight on the control of urea synthesis: identification of the binding site for N-acetyl-L-glutamate, the essential allosteric activator of mitochondrial carbamoyl phosphate synthetase (2009), Biochem. J., 424, 211-220.
[Ono 2009] Ono, H.; Suto, T.; Kinoshita, Y.; Sakano, T.; Furue, T.; Ohta, T. A case of carbamoyl phosphate synthetase 1 deficiency presenting symptoms at one month of age (2009), Brain Dev., 31, 779-781.
[Nakagawa 2009] Nakagawa, T.; Lomb, D.J.; Haigis, M.C.; Guarente, L. SIRT5 deacetylates carbamoyl phosphate synthetase 1 and regulates the urea cycle (2009), Cell, 137, 560-570.
[Klaus 2009] Klaus, V.; Vermeulen, T.; Minassian, B.; Israelian, N.; Engel, K.; Lund, A.M.; Roebrock, K.; Christensen, E.; Haeberle, J. Highly variable clinical phenotype of carbamylphosphate synthetase 1 deficiency in one family: an effect of allelic variation in gene expression? (2009), Clin. Genet., 76, 263-269.
[Kostiuk 2009] Kostiuk, M.A.; Keller, B.O.; Berthiaume, L.G. Non-radioactive detection of palmitoylated mitochondrial proteins using an azido-palmitate analogue (2009), Methods Enzymol., 457, 149-165.
[Moore 2009] Moore, P.E.; Ryckman, K.K.; Williams, S.M.; Patel, N.; Summar, M.L.; Sheller, J.R. Genetic variants of GSNOR and ADRB2 influence response to albuterol in African-American children with severe asthma (2009), Pediatr. Pulmonol., 44, 649-654.
[Liu 2011] Liu, H.; Dong, H.; Robertson, K.; Liu, C. DNA methylation suppresses expression of the urea cycle enzyme carbamoyl phosphate synthetase 1 (CPS1) in human hepatocellular carcinoma (2011), Am. J. Pathol., 178, 652-661.
[Haeberle 2011] Haeberle, J.; Shchelochkov, O.A.; Wang, J.; Katsonis, P.; Hall, L.; Reiss, S.; Eeds, A.; Willis, A.; Yadav, M.; Summar, S.; Summar, S.; Lichtarge, O.; Rubio, V.; Wong, L.J.; Summar, M. Molecular defects in human carbamoy phosphate synthetase I: mutational spectrum, diagnostic and protein structure considerations (2011), Hum. Mutat., 32, 579-589.
[Purcarea 1996] Purcarea, C.; Simon, V.; Prieur, D.; Herve, G. Purification and characterization of carbamoyl-phosphate synthetase from the deep-sea hyperthermophilic archaebacterium Pyrococcus abyssi (1996), Eur. J. Biochem., 236, 189-199.
[Takakusa 2012] Takakusa, H.; Mohar, I.; Kavanagh, T.J.; Kelly, E.J.; Kaspera, R.; Nelson, S.D. Protein tyrosine nitration of mitochondrial carbamoyl phosphate synthetase 1 and its functional consequences (2012), Biochem. Biophys. Res. Commun., 420, 54-60.
[Lopes-Marques 2012] Lopes-Marques, M.; Igrejas, G.; Amorim, A.; Azevedo, L. Human carbamoyl phosphate synthetase I (CPSI): insights on the structural role of the unknown function domains (2012), Biochem. Biophys. Res. Commun., 421, 409-412.
[Diez-Fernandez 2013] Diez-Fernandez, C.; Martinez, A.I.; Pekkala, S.; Barcelona, B.; Perez-Arellano, I.; Guadalajara, A.M.; Summar, M.; Cervera, J.; Rubio, V. Molecular characterization of carbamoyl-phosphate synthetase (CPS1) deficiency using human recombinant CPS1 as a key tool (2013), Hum. Mutat., 34, 1149-1159.
[Ip 2012] Ip, Y.K.; Loong, A.M.; Chng, Y.R.; Hiong, K.C.; Chew, S.F. Hepatic carbamoyl phosphate synthetase (CPS) I and urea contents in the hylid tree frog, Litoria caerulea: transition from CPS III to CPS I (2012), J. Comp. Physiol. B, 182, 1081-1094.
[Popa 2012] Popa, E.; Perera, N.; Kibedi-Szabo, C.Z.; Guy-Evans, H.; Evans, D.R.; Purcarea, C. The smallest active carbamoyl phosphate synthetase was identified in the human gut archaeon Methanobrevibacter smithii (2012), J. Mol. Microbiol. Biotechnol., 22, 287-299.
[Wang 2017] Wang, Y.; Chang, L.; Zhai, J.; Wu, Q.; Wang, D.; Wang, Y. Generation of carbamoyl phosphate synthetase 1 reporter cell lines for the assessment of ammonia metabolism (2017), J. Cell. Mol. Med., 21, 3214-3223 .
[Nohara 2015] Nohara, K.; Shin, Y.; Park, N.; Jeong, K.; He, B.; Koike, N.; Yoo, S.; Chen, Z. Ammonia-lowering activities and carbamoyl phosphate synthetase 1 (Cps1) induction mechanism of a natural flavonoid (2015), Nutr. Metab., 12, 23 .
[Lee 2014] Lee, Y.Y.; Li, C.F.; Lin, C.Y.; Lee, S.W.; Sheu, M.J.; Lin, L.C.; Chen, T.J.; Wu, T.F.; Hsing, C.H. Overexpression of CPS1 is an independent negative prognosticator in rectal cancers receiving concurrent chemoradiotherapy (2014), Tumour Biol., 35, 11097-11105 .